iMM1415: Heme Degradation
Organism: Mus musculus
2 reactions and 4 genes.

reaction | equation | compartment | EC | gene rule | PMID
HOXG: Heme oxygenase 1 | 5 H+ + 3 Nicotinamide adenine dinucleotide phosphate - reduced + 3 O2 + Protoheme C34H30FeN4O4 => Biliverdin cytosol + Carbon monoxide + Fe2+ + 3 H2O + 3 Nicotinamide adenine dinucleotide phosphate | cytosol | 1.14.99.3 | Hmox1 or Hmox2 | -
BILIRED: Nad(p)h biliverdin reductase | Biliverdin cytosol + H+ + Nicotinamide adenine dinucleotide phosphate - reduced => Bilirubin cytosol + Nicotinamide adenine dinucleotide phosphate | cytosol | 1.3.1.24 | Blvrb or Blvra | -